Ketogenic diet in epileptogenesis
Homo sapiens pathway, WikiPathways WP5639

Interactions (the order is not curated; it follows the arrows of the diagram):
1. Glucose-Sparing leads to glucose
2. glucose leads to glucose (catalysed by SLC2A1; PMID 24363178, 3839598)
3. glucose is converted to pyruvate (inhibited by 2-Deoxy-D-glucose; PMID 24363178, 37632130)
4. pyruvate is converted to Acetyl-CoA [mitochondria] (PMID 24363178)
5. pyruvate is converted to lactate (catalysed by LDHA; PMID 24363178)
6. Keto Diet (KD) leads to fatty acids
7. fatty acids is converted to fatty acids
8. acetoacetyl CoA is converted to HMG-CoA (catalysed by HMGCS1)
9. acetoacetyl CoA is converted to alpha-ketoglutarate (PMID 15888376)
10. HMG-CoA is converted to (acetoacetate, D-beta-hydroxybutyrate, acetone)
11. (acetoacetate, D-beta-hydroxybutyrate, acetone) stimulates NFE2L2 (PMID 41577149)
12. (acetoacetate, D-beta-hydroxybutyrate, acetone) -- norepinephrine (PMID 19049603)
13. (acetoacetate, D-beta-hydroxybutyrate, acetone) -- (UCP2, SLC25A14, SLC25A27) (PMID 17403035, 15048898)
14. (acetoacetate, D-beta-hydroxybutyrate, acetone) -- (KCNJ11, ABCC8) (PMID 21653873)
15. (acetoacetate, D-beta-hydroxybutyrate, acetone) -- (NLRP3, TXNIP) (PMID 29662437, 25686106)
16. (acetoacetate, D-beta-hydroxybutyrate, acetone) -- glutathione (PMID 22078747)
17. (acetoacetate, D-beta-hydroxybutyrate, acetone) -- PPARG (PMID 27527983)
18. (acetoacetate, D-beta-hydroxybutyrate, acetone) leads to PUFA
19. NFE2L2 inhibits Ferroptosis (PMID 41577149)
20. (UCP2, SLC25A14, SLC25A27) binds ROS (inhibited by glutathione; PMID 15048898, 22078747)
21. (NLRP3, TXNIP) binds Neuroprotextive (PMID 25686106)
22. PPARG leads to CAT (PMID 30261354)
23. PUFA -- KCNA1 (PMID 26751683)
24. alpha-ketoglutarate is converted to glutamate (PMID 15888376)
25. glutamate is converted to glutamine (PMID 15888376)
26. glutamate is converted to alpha-ketoglutarate (catalysed by GLUD1; PMID 15888376)
27. glutamine is converted to GABA (catalysed by GAD1; PMID 33287375)
28. GABA leads to GABA/glutamate ratio
29. D-beta-hydroxybutyrate -- PPID (PMID 25899847)
30. D-beta-hydroxybutyrate inhibits [mTOR] (bound by (RPS6, AKT3); PMID 21371020)
31. NRG1 stimulates ERBB4 (PMID 33536056)
32. SIRT4 inhibits GLUD1 (PMID 16959573)
33. Fructose 1,6-bisphosphate stimulates GABA/glutamate ratio (PMID 34388666)
34. acetoacetate -- Voltage-dependent Ca2+ channels
35. D-beta-hydroxybutyrate -- HCAR2 (PMID 24845831)
36. D-beta-hydroxybutyrate -- (HDAC2, HDAC8, HDAC3, HDAC1) (PMID 23223453)
37. HCAR2 binds Neuroprotextive (PMID 24845831)
38. (HDAC2, HDAC8, HDAC3, HDAC1) stimulates ROS (PMID 23223453)

Also drawn, without a connecting line: Decreased regulation; Increased regulation (SLC25A14); decanoic acid

Genes and proteins (27): PPARG, KCNJ11, SLC2A1, RPS6, SIRT4, NFE2L2, LDHA, GAD1, HDAC2, ABCC8, NLRP3, CAT, HCAR2, HMGCS1, HDAC8, HDAC3, HDAC1, KCNA1, PPID, ERBB4, UCP2, SLC25A14, NRG1, GLUD1, SLC25A27, TXNIP, AKT3

Metabolites: glucose (CHEBI:17234), glutathione (CHEBI:141468), norepinephrine (CHEBI:18357), ROS (Wikidata Q424361), lactate (CHEBI:24996), HMG-CoA (CHEBI:15467), fatty acids (CHEBI:35366), alpha-ketoglutarate (CHEBI:16810), 2-Deoxy-D-glucose (CHEBI:15866), decanoic acid (HMDB38940), GABA (CHEBI:16865), pyruvate (CHEBI:15361), Fructose 1,6-bisphosphate (HMDB01058), adenosine (CHEBI:16335), acetoacetyl CoA (CHEBI:15345), acetoacetate (CHEBI:13705), D-beta-hydroxybutyrate (CHEBI:10983), acetone (CHEBI:15347), glutamate (CHEBI:14321), glutamine (CHEBI:28300), PUFA (CHEBI:26208), Acetyl-CoA (HMDB01206), Decreased regulation (CHEBI:24996)

Linked pathways: mTOR
Diagram labels: Energy metabolism; Ketone bodies; When oversaturated; Neuromodulation; Ion channels; Mitochondira; Histone deacetylases; Neuroinflammation; Fatty acid oxidation
Notes on components:
- PPARG: snti-inflammatory
- GAD1: glutamate decarboxylase
- ABCC8: sulfonylurea receptor
- KCNA1: Shaker Kv channel
- PPID: cyclophilin D subunit
- fatty acids: Two carbons less
- D-beta-hydroxybutyrate: primary ketone body
- GLUD1: glutamate dehydrogenase
- PUFA: Polyunsaturated fatty acids
References:
- Simeone TA et al. (2017) Regulation of brain PPARgamma2 contributes to ketogenic diet anti-seizure efficacy. Exp Neurol. PMID 27527983
- Shimazu T et al. (2013) Suppression of oxidative stress by β-hydroxybutyrate, an endogenous histone deacetylase inhibitor. Science. PMID 23223453
- Yang L et al. (2026) Ketogenic diet improves cognitive impairment in rats with temporal lobe epilepsy by activating the Nrf2/HO-1/GPX4 signaling axis to inhibit ferroptosis. Free Radic Biol Med. PMID 41577149
- Kovács Z et al. (2024) Putative Role of Adenosine A1 Receptors in Exogenous Ketone Supplements-Evoked Anti-Epileptic Effect. Int J Mol Sci. PMID 39337356
- Youm YH et al. (2015) The ketone metabolite β-hydroxybutyrate blocks NLRP3 inflammasome-mediated inflammatory disease. Nat Med. PMID 25686106
- Rahman M et al. (2014) The β-hydroxybutyrate receptor HCA2 activates a neuroprotective subset of macrophages. Nat Commun. PMID 24845831
- Yogeswara IBA et al. (2020) Glutamate Decarboxylase from Lactic Acid Bacteria-A Key Enzyme in GABA Synthesis. Microorganisms. PMID 33287375
- Milder J et al. (2012) Modulation of oxidative stress and mitochondrial function by the ketogenic diet. Epilepsy Res. PMID 22078747
- Qiao YN et al. (2024) Ketogenic diet-produced β-hydroxybutyric acid accumulates brain GABA and increases GABA/glutamate ratio to inhibit epilepsy. Cell Discov. PMID 38346975
- Sullivan PG et al. (2004) The ketogenic diet increases mitochondrial uncoupling protein levels and activity. Ann Neurol. PMID 15048898
- Yazdi S et al. (2016) The Molecular Basis of Polyunsaturated Fatty Acid Interactions with the Shaker Voltage-Gated Potassium Channel. PLoS Comput Biol. PMID 26751683
- McDonald TS et al. (2021) Fructose 1,6-bisphosphate is anticonvulsant and improves oxidative glucose metabolism within the hippocampus and liver in the chronic pilocarpine mouse epilepsy model. Epilepsy Behav. PMID 34388666
- Zilberter Y et al. (2020) Glucose-Sparing Action of Ketones Boosts Functions Exclusive to Glucose in the Brain. eNeuro. PMID 33168619
- Weinshenker D (2008) The contribution of norepinephrine and orexigenic neuropeptides to the anticonvulsant effect of the ketogenic diet. Epilepsia. PMID 19049603
- Kim DY et al. (2015) Ketone bodies mediate antiseizure effects throughmitochondrial permeability transition. Ann Neurol. PMID 25899847
- Wang J et al. (2021) Neuregulin 1/ErbB4 signaling contributes to the anti-epileptic effects of the ketogenic diet. Cell Biosci. PMID 33536056
- Guo M et al. (2018) Ketogenic Diet Improves Brain Ischemic Tolerance and Inhibits NLRP3 Inflammasome Activation by Preventing Drp1-Mediated Mitochondrial Fission and Endoplasmic Reticulum Stress. Front Mol Neurosci. PMID 29662437
- Tanner GR et al. (2011) Single K ATP channel opening in response to action potential firing in mouse dentate granule neurons. J Neurosci. PMID 21653873
- Haigis MC et al. (2006) SIRT4 inhibits glutamate dehydrogenase and opposes the effects of calorie restriction in pancreatic beta cells. Cell. PMID 16959573
- Kim DY et al. (2007) Ketone bodies are protective against oxidative stress in neocortical neurons. J Neurochem. PMID 17403035
- Gray LR et al. (2014) Regulation of pyruvate metabolism and human disease. Cell Mol Life Sci. PMID 24363178
- Skwarzynska D et al. (2023) Glycolytic lactate production supports status epilepticus in experimental animals. Ann Clin Transl Neurol. PMID 37632130
- Mueckler M et al. (1985) Sequence and structure of a human glucose transporter. Science. PMID 3839598
- Yudkoff M et al. (2005) Response of brain amino acid metabolism to ketosis. Neurochem Int. PMID 15888376
- Knowles S et al. (2018) Ketogenic diet regulates the antioxidant catalase via the transcription factor PPARγ2. Epilepsy Res. PMID 30261354
- McDaniel SS et al. (2011) The ketogenic diet inhibits the mammalian target of rapamycin (mTOR) pathway. Epilepsia. PMID 21371020